MNXR151123: carboxypeptidase A

Reaction: a carboxypeptidase A substrate (MNXM1089699) + H2O (WATER) = an L-alpha-amino acid (MNXM381) + C-terminal proteinogenic amino-acid residue (MNXM729060)
Not balanced or not checked.
Compounds:
- a carboxypeptidase A substrate (MNXM1089699; metacycM:Carboxypeptidase-A-Substrates), C4H4N2O3*3, charge -1, SMILES [*]N[C@@H]([*])C(=O)N[C@@H]([*])C(=O)[O-]
- H2O (WATER; mnx:WATER), H2O, charge 0, SMILES [H]O[H]
- an L-alpha-amino acid (MNXM381; chebi:59869), C2H4NO2*, charge 0, SMILES [*][C@H]([NH3+])C(=O)[O-]
- C-terminal proteinogenic amino-acid residue (MNXM729060; chebi:90782), C2H2NO2*2, charge -1, SMILES [*]N[C@@H]([*])C(=O)[O-]
EC numbers: 3.4.17.1 (carboxypeptidase A)

The same reaction in each source database:
- MetaCyc CARBOXYPEPTIDASE-A-RXN: a carboxypeptidase A substrate + H2O => an L-amino acid + a peptide
